Major pathways associated with primary and secondary metabolites in fruits
The genomic design of fruit metabolomes. Hui Xue, et al. Plant Commun. 2025 Oct 13;6(10). PMC12546456, F2

Major pathways associated with primary and secondary metabolites in fruits.This figure was constructed based on KEGG annotations and literature references. Abbreviations: 4CL, 4-coumarate-CoA ligase; 5GT, UDP-glucose flavonoid 5-O-glucosyltransferase; AACT, acetoacetyl-CoA thiolase; AAT, alcohol acyltransferase; ADH, alcohol dehydrogenase; ANS, anthocyanidin synthase; C4H, cinnamate 4-hydroxylase; DODA, 4,5-levodopa-extradiol-dioxygenase; CHI, chalcone isomerase; CHS, chalcone synthase; CHYB2, β-carotene hydroxylase 2; CMK, 4-(cytidine 5′-diphospho)-2-C-methyl-D-erythritol kinase; CMS, 4-diphosphocytidyl-2-C-methyl-D-erythritol synthase; CoA, coenzyme A; ACS, citrate synthase; CRTISO, carotene cis–trans isomerase; CYP76AD, cytochrome P450; CYP97, carotene ε-monooxygenase; DFR, dihydroflavonol-4-reductase; DXR, 1-deoxy-D-xylulose-5-phosphate reductoisomerase; DXS, 1-deoxy-D-xylulose-5-phosphate synthase; F3′5′H, flavanone 3′,5′-hydroxylase; F3H, flavanone 3-hydroxylase; F3′H, flavanone 3′-hydroxylase; GA3P, glyceraldehyde 3-phosphate; GGPP, geranylgeranyl diphosphate; HMGR, 3-hydroxy-3-methylglutaryl-CoA reductase; HMGS, 3-hydroxy-3-methylglutaryl-CoA synthase; IV, invertase; LCYB, lycopene β-cyclase; LCYE, lycopene ε-cyclase; LDOX, leucoanthocyanidin dioxygenase; MDH, malate dehydrogenase; MEP, 2-methyl-D-erythritol-4-phosphate; MST, monosaccharide transporters; MVA, mevalonate pathway; NCED5, 9-cis-epoxycarotenoid dioxygenase 5; OMT, O-methyltransferases; PAL, phenylalanine ammonia-lyase; PDS, phytoene desaturase; PEPC, phosphoenolpyruvate carboxylase; PSY, phytoene synthase; SPS, sucrose phosphate synthase; SS, sucrose synthase; SUT, sucrose transporter; SWEET, sugars will eventually be exported transporter; TPS, terpene synthases; TST, tonoplast sugar transporters; UFGT, UDP-glucose flavonoid 3-O-glucosyltransferase; ZDS, ζ-carotene desaturase; ZEP, zeaxanthin epoxidase; Z-ISO, ζ-carotene isomerase
